Reaction: UDP-N-acetyl-D-glucosamine + G00172 <=> UDP + G07376
KEGG reaction R06014

[Equation]
UDP-N-acetyl-D-glucosamine + G00172 <=> UDP + G07376

[Enzymes]
  mannotetraose 2-alpha-N-acetylglucosaminyltransferase (EC 2.4.1.138)

[Comment]
  Same as: R04619
